MRPS5 (mitochondrial ribosomal protein S5)
Signalling relations curated in SPIKE. Organism: Homo sapiens.

- Interacts with: DDX56 (IP) [PMID 17353931]; DDX21 (IP) [PMID 17353931]